Organism: Homo sapiens
Source: Phospho.ELM

Substrates and sites (1):
- CDK1 (cyclin dependent kinase 1): Y15 TKIEKIGEGTYGVVYKGRHKT; PMID 7743995

Kinase or kinase group: WEE1 (WEE1 G2 checkpoint kinase)
